Ni‐catalyzed ACCR of exocyclic metalloalkenyl sulfoximines
Nickel‐Catalyzed Anionic Cross‐Coupling Reaction of Lithium Sulfonimidoyl Alkylidene Carbenoids With Organolithiums. Irene Erdelmeier, et al. Chemistry. 2020 Mar 2;26(13):2914-2926. PMC7079181, S3

(a) Ni‐catalyzed ACCR of exocyclic metalloalkenyl sulfoximines. (b) Ni‐catalyzed ACCR of acyclic (E)‐configured lithioalkenyl sulfoximines. (c) Proposed pathway through [1,5]‐retro‐Brook rearrangement of δ‐silyloxy alkenyllithiums. (d) Synthesis of acyclic and cyclic aryl‐substituted homoallylic alcohols, carrying a (Z)‐configured alkenylsilane group.
